Class: enzyme

Members:
protein phosphatase 1 catalytic subunit alpha: PPP1CA (protein phosphatase 1 catalytic subunit alpha)
protein phosphatase 2 catalytic subunit alpha: PPP2CA (protein phosphatase 2 catalytic subunit alpha)

Target family: Protein phosphatase catalytic subunits